Purine nucleoside salvage in Schizosaccharomyces pombe (strain 972 / ATCC 24843) (Fission yeast)

Class: Purine metabolism

Member: Putative purine nucleoside phosphorylase, gene SPAC1805.16c, UniProt Q9UTG1, EC 2.4.2.1
  a purine D-ribonucleoside + phosphate = a purine nucleobase + alpha-D-ribose 1-phosphate [RHEA:19805]
  Location: Cytoplasm. Nucleus
